Reaction: C14:1-Medium-chain length Polyhydroxyalkanoate. [side 1] = C14:1-Medium-chain length Polyhydroxyalkanoate. [side 2]
Mass and charge balanced. Transport between compartments.
Compounds:
- C14:1-Medium-chain length Polyhydroxyalkanoate. (MNXM8357; biggM:C141mclPHA)

The same reaction in each source database:
- BiGG: C14:1-Medium-chain length Polyhydroxyalkanoate. [model boundary] = C14:1-Medium-chain length Polyhydroxyalkanoate. [cytosol]

Names: DM C141mclPHA

Source identifiers: BiGG DM_C141mclPHA_c
MetaNetX MNXR142742
